ITGA1 (integrin, alpha 1)
Signalling relations curated in SPIKE. Organism: Homo sapiens.

Member of: Integrin, alpha/beta1 (complex); Integrins, alpha (family)
Interacts with: COL8A1 (IP) [PMID 16713569]